An enzyme

Reaction
- (S)-reticuline + [reduced NADPH---hemoprotein reductase] + O2 = (S)-corytuberine + [oxidized NADPH---hemoprotein reductase] + 2 H2O.

Reactions in KEGG
- (S)-Reticuline + [Reduced NADPH---hemoprotein reductase] + Oxygen <=> (S)-Corytuberine + [Oxidized NADPH---hemoprotein reductase] + 2 H2O (R08790)

Substrates
- (S)-reticuline; [reduced NADPH---hemoprotein reductase]; O2

Products
- (S)-corytuberine; [oxidized NADPH---hemoprotein reductase]; H2O.

Pathways
- Isoquinoline alkaloid biosynthesis (map00950)
- Biosynthesis of secondary metabolites (map01110)

Name of this enzyme: (S)-corytuberine synthase
EC 1.14.19.51
Class: Oxidoreductases > Acting on paired donors, with incorporation or reduction of molecular oxygen > With oxidation of a pair of donors resulting in the reduction of O2 to two molecules of water
Systematic name: (S)-reticuline,NADPH:oxygen oxidoreductase (C-C phenol-coupling; (S)-corytuberine-forming)
Also called: CYP80G2

Comment
- A cytochrome P-450 (heme-thiolate) protein. The enzyme is involved in the biosynthesis of the quaternary benzylisoquinoline alkaloid magnoflorine in the plant Coptis japonica. It is specific for (S)-reticuline.

Orthologs
- (S)-corytuberine synthase (CYP80G2, K13389)

History
- EC 1.14.19.51 created 2017

References
- Ikezawa N et al. Molecular cloning and characterization of CYP80G2, a cytochrome P450 that catalyzes an intramolecular C-C phenol coupling of (S)-reticuline in magnoflorine biosynthesis, from cultured Coptis japonica cells. J Biol Chem 283:8810-21 (2008) PMID:18230623
